Reaction: 3-hydroxy-2-methylpropanoate:NAD+ oxidoreductase
KEGG reaction R05066

Equation
(S)-3-Hydroxyisobutyrate + NAD+ <=> (S)-Methylmalonate semialdehyde + NADH + H+

Compounds
- NAD+ (C00003, C21H28N7O14P2)
- NADH (C00004, C21H29N7O14P2)
- H+ (C00080, H)
- (S)-3-Hydroxyisobutyrate (C06001, C4H8O3)
- (S)-Methylmalonate semialdehyde (C06002, C4H6O3)

Substrate-product pairs
- NAD+ / NADH (RC00001)
- (S)-3-Hydroxyisobutyrate / (S)-Methylmalonate semialdehyde (RC00099)

Pathways
- Valine, leucine and isoleucine degradation (map00280)
- Metabolic pathways (map01100)

Enzymes
- 3-hydroxyisobutyrate dehydrogenase (EC 1.1.1.31)
- 3-hydroxyacyl-CoA dehydrogenase (EC 1.1.1.35)

Orthologs
- 3-hydroxyisobutyrate dehydrogenase (HIBADH, mmsB, K00020): human HIBADH; Arabidopsis AT1G71170, AT1G71180, AT4G29120
- 3-hydroxyisobutyrate/3-hydroxypropionate dehydrogenase (HPD1, K23146): Arabidopsis AT4G20930

Cross-references
- RHEA: 31278
